Toxaphene
Homo sapiens, Comparative Toxicogenomics Database, MeSH D014112

Toxaphene results in increased expression of mRNA:
- BRCA1, TFF1 (PMID 12473173)
- ESR1 (PMID 21295777)

Toxaphene results in decreased expression of protein:
- CDKN1A (PMID 12473173)
- GJA1 (PMID 8820588)
- RB1 (PMID 10048758)

Toxaphene results in increased degradation of protein:
- GSN, PXN, VIM (PMID 12139946)

Toxaphene results in decreased activity of protein:
- CYP19A1 (PMID 16996190)
- ESRRA (PMID 10493499)

Toxaphene binds to protein:
- ESR1, PGR (PMID 14579009)

Toxaphene results in increased activity of protein:
- ESR1 (PMID 26022396)
- NR1I2 (PMID 16565514)

Toxaphene results in decreased expression of mRNA:
- TFF1 (PMID 9276643)

Toxaphene results in decreased secretion of protein:
- TFF1 (PMID 9276643)

Interactions in context:
- [DDT analog co-treated with Hexachlorocyclohexane analog co-treated with Chlorobenzenes co-treated with Mirex co-treated with Polychlorinated Biphenyls co-treated with Chlordan co-treated with Toxaphene co-treated with Hydrocarbons, Chlorinated] inhibits the reaction [Dihydrotestosterone results in increased expression of AR mRNA] (PMID 21295777)
- Toxaphene binds to and results in increased activity of AR protein (PMID 10696776)
- Toxaphene inhibits the reaction [Dihydrotestosterone results in increased activity of AR protein] (PMID 26022396)
- Toxaphene inhibits the reaction [Metribolone results in increased activity of AR protein] (PMID 18324785)
- CAT protein inhibits the reaction [Toxaphene results in increased degradation of GSN protein] (PMID 12139946)
- CAT protein inhibits the reaction [Toxaphene results in increased degradation of PXN protein] (PMID 12139946)
- CAT protein inhibits the reaction [Toxaphene results in increased degradation of VIM protein] (PMID 12139946)
- [DDT analog co-treated with Hexachlorocyclohexane analog co-treated with Chlorobenzenes co-treated with Mirex co-treated with Polychlorinated Biphenyls co-treated with Chlordan co-treated with Toxaphene co-treated with Aldrin co-treated with Dieldrin] results in increased expression of ESR1 mRNA (PMID 21295777)
- Toxaphene binds to and results in increased activity of ESR1 protein (PMID 10774817, 11356845, 16626760)
- [Toxaphene co-treated with Chlordan] inhibits the reaction [Estradiol binds to ESR1 protein] (PMID 9168004)
- [Toxaphene co-treated with Dieldrin co-treated with Chlordan] inhibits the reaction [Estradiol binds to ESR1 protein] (PMID 9168004)
- Toxaphene inhibits the reaction [Estradiol binds to ESR1 protein] (PMID 14579009)
- Toxaphene binds to and results in increased activity of ESR2 protein (PMID 16626760)
- Toxaphene binds to and results in decreased activity of ESRRA protein (PMID 11356845, 11850205, 15955695)
- Toxaphene binds to and results in increased activity of ESRRA protein mutant form (PMID 11356845)
- Toxaphene inhibits the reaction [NCOA2 protein results in increased activity of ESRRA protein] (PMID 10493499)
- FMN2 gene SNP affects the susceptibility to Toxaphene (PMID 25622337)
- Toxaphene inhibits the reaction [16 alpha-ethyl-21-hydroxy-19-nor-4-pregnene-3,20-dione results in increased activity of PGR protein] (PMID 26022396)
- Toxaphene inhibits the reaction [Progesterone binds to PGR protein] (PMID 14579009)
- TENM2 gene SNP affects the susceptibility to Toxaphene (PMID 25622337)
- UPB1 gene SNP affects the susceptibility to Toxaphene (PMID 25622337)

Effects on cell and tissue processes:
- Toxaphene results in increased negative regulation of DNA-binding transcription factor activity, in Osteoblasts, Cell Line, Tumor (PMID 26022396)
- [Toxaphene results in increased negative regulation of DNA-binding transcription factor activity] which results in decreased susceptibility to Dihydrotestosterone, in Osteoblasts, Cell Line, Tumor (PMID 26022396)
- Toxaphene results in increased positive regulation of intracellular estrogen receptor signaling pathway, in Osteoblasts, Cell Line, Tumor (PMID 26022396)
- Toxaphene results in decreased progesterone receptor signaling pathway, in Osteoblasts, Cell Line, Tumor (PMID 26022396)
- [Toxaphene results in decreased progesterone receptor signaling pathway] which results in decreased susceptibility to 16 alpha-ethyl-21-hydroxy-19-nor-4-pregnene-3,20-dione, in Osteoblasts, Cell Line, Tumor (PMID 26022396)
- Toxaphene affects telomere maintenance, in Mouth Mucosa (PMID 23774483)
